EC 3.4.21.67: Endopeptidase So (BRENDA)
Reaction: Hydrolysis of proteins, but not Bz-Tyr-OEt, Ac-Phe-beta-naphthylester, or Bz-Arg-Oet
Class: Hydrolases > Acting on peptide bonds (peptidases) > Serine endopeptidases
Synonyms: EC 3.4.21.14, E. coli cytoplasmic proteinase, Proteinase So, Escherichia coli serine proteinase So, Proteinase, Escherichia coli serine, So, endopeptidase So, SK-1, subtilisin kexin isozyme-1, kexin

Goldberg, A.L.; Swamy, K.H.S.; Chung, C.H.; Larimore, F.S. Proteases in Escherichia coli (1981), Methods Enzymol., 80, 680-702.
Organisms: Escherichia coli
Substrates and products: Methyl-alpha-casein + H2O -> Hydrolyzed methyl-alpha-casein; Methylhemoglobin + H2O -> Hydrolyzed methylhemoglobin
Inhibitors (-): DFP; not: metal chelating agents; sulfhydryl inhibitors; tosyllysine chloromethyl ketone; Pentanamide; PMSF; tosylphenylalanine chloromethyl ketone
Localisation: cytoplasm
Subunits: dimer (2 * 70000, SDS-PAGE)
Molecular weight: 70000 Da (2 * 70000, SDS-PAGE); 140000 Da (E. coli, gel filtration)
pH optimum: 6.5
pH range: 6-8

Chung, C.H.; Goldberg, A.L. Purification and characterization of protease So, a cytoplasmic serine protease in Escherichia coli (1983), J. Bacteriol., 154, 231-238.
Organisms: Escherichia coli
Substrates and products: Acid-soluble peptides + H2O -> ?; casein + H2O -> hydrolyzed casein; Denatured bovine serum albumin + H2O -> Hydrolyzed denatured bovine serum albumin; Globin + H2O -> Hydrolyzed globin; Glucagon + H2O -> Hydrolyzed glucagon; native bovine serum albumin; not: insulin; N-carbobenzoxy-L-alanine-L-alanine-L-leucine 4-nitroanilide; N-benzoyl-L-arginine ethyl ester; N-benzoyl-L-tyrosine ethyl ester; auto alpha fragment of beta-galactosidase; N-acetyl-L-phenylalanine 2-naphthyl ester; N-benzyl-DL-arginine 4-nitroanilide
Inhibitors (-): 1,10-phenanthroline; 1,7-phenanthroline; DFP; not: metal chelating agents; tosyllysine chloromethyl ketone; PMSF; tosylphenylalanine chloromethyl ketone; Zn2+
KM: 0.0014 mM for casein
Localisation: cytoplasm
Subunits: dimer (2 * 77000, SDS-PAGE)
Molecular weight: 77000 Da (2 * 77000, SDS-PAGE); 140000 Da (E. coli, gel filtration)
pH optimum: pI: 6.4; 6.5-8
pH range: 5-9.5 (nearly inactive at pH-values below pH 5.0 and above 9.5)
Thermal stability: 40 °C (10 min, stable); 55 °C (10 min, complete loss of activity)
Stability: Divalent cations, Mg2+, 5 mM, Ca2+, 5 mM, Mn2+, 5 mM, Co2+, 0.1 mM, stabilizes the enzyme at elevated temperatures; Repeated freezing and thawing has no effect
Storage: -30°C, 50 mM Tris-HCl, pH 7.4, 5 mM MgCl2, 20% v/v glycerol, stable for at least 1 year

Lee, Y.S.; Park, S.C.; Goldberg, A.L.; Chung, C.H. Protease So from Escherichia coli preferentially degrades oxidatively damaged glutamine synthetase (1988), J. Biol. Chem., 263, 6643-6646.
Organisms: Escherichia coli
Substrates and products: Oxidatively damaged glutamine synthetase + H2O -> ? (to acid-soluble peptides, degradation is 5-10times faster than with the native glutamine synthetase)
Metals and ions: Ca2+ (stimulates degradation of oxidatively damaged glutamine synthetase, even so casein hydrolysis is not affected); Mg2+ (stimulates degradation of oxidatively damaged glutamine synthetase, even so casein hydrolysis is not affected); Mn2+ (stimulates degradation of oxidatively damaged glutamine synthetase, even so casein hydrolysis is not affected)
Inhibitors (-): EDTA

Lee, C.S.; Hahm, J.K.; Hwang, B.J.; Park, K.C.; Ha, D.B.; Park, S.D.; Chung, C.H. Processing of Ada protein by two serine endoproteases Do and So from Escherichia coli (1990), FEBS Lett., 262, 310-312.
Organisms: Escherichia coli
Natural substrates and products: Ada protein + H2O -> ? (involved in endogenous cleavage of Ada protein (a DNA repair enzyme and a transcriptional activator of the expression of its own ada gene), which may play a role in down-regulating the adaptive response to alkylating agents)
Substrates and products: Ada protein + H2O -> 19000 MW polypeptide + 18000 MW fragment (a DNA repair enzyme and a transcriptional activator of the expression of its own ada gene, generation of a C-terminal 19000 MW polypeptide and further processing mainly to an 18000 MW fragment)

Swamy, K.H.; Goldberg, A.L. Subcellular distribution of various proteases in Escherichia coli (1982), J. Bacteriol., 149, 1027-1033.
Organisms: Escherichia coli
Substrates and products: casein + H2O -> hydrolyzed casein; Globin + H2O -> Hydrolyzed globin; not: insulin
Localisation: cytoplasm

Chung, C.H.; Goldberg, A.L. endopeptidase So (2004), Handbook of proteolytic enzymes (Barrett, A. J. , Rawlings, N. D. , Woessner, J. F. , eds. ) Academic Press, 2, 2095-2096.
Organisms: Escherichia coli
Substrates and products: Ac-Ala4 + H2O -> (not stated); casein + H2O -> (not stated); denatured bovine serum albumine + H2O -> (not stated); Globin + H2O -> (not stated); Glucagon + H2O -> (not stated); no reaction with Ac-Ala3, Bz-Tyr-OEt-Ac-Phe-beta-naphthylester; products: (not stated)
Metals and ions: Mg2+ stabilizes the activity of the enzyme
Inhibitors (-): DFP; PMSF; Tos-Phe-CH2Cl
Localisation: cytosol
Subunits: dimer 2 * 77000-83000, SDS-PAGE, gel filtration
Molecular weight: 150000 gel filtration
pI: 6.4
Names used: endopeptidase So

Basak, S.; Stewart, N.A.; Chretien, M.; Basak, A. Aminoethyl benzenesulfonyl fluoride and its hexapeptide (Ac-VFRSLK) conjugate are both in vitro inhibitors of subtilisin kexin isozyme-1 (2004), FEBS Lett., 573, 186-194.
Organisms: Homo sapiens
Protein: secreted soluble form of isozyme-1, SK-1, recombinant protein
Substrates and products: Abz-DIYISRRLL-GTFT-Tyx-A + H2O -> Abz-DIYISRRLL + GTFT-Tyx-A
Inhibitors (-): 4-(2-aminoethyl benzene)sulfonyl fluoride (i.e. AEBSF, competitive); Ac-VFRSLK-4-(2-aminoethyl benzene)sulfonyl fluoride
Ki: 57.7 mM for Ac-VFRSLK-4-(2-aminoethyl benzene)sulfonyl fluoride (substrate Abz-DIYISRRLL-GTFT-Tyx-A, 37°C, pH 7.4); 231 mM for 4-(2-aminoethyl benzene)sulfonyl fluoride (substrate Abz-DIYISRRLL-GTFT-Tyx-A, 37°C, pH 7.4)
Names used: kexin; SK-1; subtilisin kexin isozyme-1